N5-formyl-N5-hydroxy-L-ornithine (cpd23234) in ModelSEED biochemistry

formula C6H12N2O4, charge 0, mass 176.0; SMILES [NH3+][C@@H](CCCN(O)C=O)C(=O)[O-]; InChIKey KORLZEIJSHHTDW-YFKPBYRVSA-N

MetaCyc CPD-12097

Formed in:
- 10-Formyltetrahydrofolate + N5-hydroxy-L-ornithine <=> Tetrahydrofolate + N5-formyl-N5-hydroxy-L-ornithine (rxn21418)
- N5-hydroxy-L-ornithine + FORMYL-THF-GLU-N <=> N5-formyl-N5-hydroxy-L-ornithine + THF-GLU-N (rxn48439)
Consumed in:
- L-Glutamate + L-Lysine + L-Arginine + 2 L-Serine + L-Tyrosine + 2 L-Threonine + L-2,4-Diaminobutyrate + 2 N5-formyl-N5-hydroxy-L-ornithine <=> 12 H2O + ferribactin (rxn21417)
- 11 ATP + L-Glutamate + L-Lysine + L-Arginine + 2 L-Serine + L-Tyrosine + 2 L-Threonine + L-2,4-Diaminobutyrate + 2 N5-formyl-N5-hydroxy-L-ornithine => H2O + 11 PPi + 11 AMP + 11 H+ + ferribactin (rxn42091)
- 11 ATP + L-Glutamate + L-Lysine + L-Arginine + 2 L-Serine + L-Tyrosine + 2 L-Threonine + Myristoyl-CoA + L-2,4-Diaminobutyrate + 2 N5-formyl-N5-hydroxy-L-ornithine => H2O + CoA + 11 PPi + 11 AMP + 12 H+ + myristoylated pyoverdine intermediate (rxn58261)